Reaction: glycine (MNXM29) + [Cys]-S-bimane (MNXM818983) = S-bimane-L-cysteinylglycine (MNXM818975) + H2O (WATER)
Mass and charge balanced.
Compounds:
- glycine (MNXM29; chebi:57305), C2H5NO2, charge 0, SMILES [NH3+]CC(=O)[O-]
- [Cys]-S-bimane (MNXM818983; metacycM:CPD-21176), C13H17N3O4S, charge 0, SMILES CC1=C(C)N2C(CSC[C@H]([NH3+])C(=O)[O-])=C(C)C(=O)N2C1=O
- S-bimane-L-cysteinylglycine (MNXM818975; metacycM:CPD-21166), C15H20N4O5S, charge 0, SMILES CC1=C(C)N2C(CSC[C@H]([NH3+])C(=O)NCC(=O)[O-])=C(C)C(=O)N2C1=O
- H2O (WATER; mnx:WATER), H2O, charge 0, SMILES [H]O[H]

The same reaction in each source database:
- MetaCyc: S-bimane-L-cysteinylglycine + H2O => [Cys]-S-bimane + glycine
- ModelSEED: H2O + S-bimane-L-cysteinylglycine = Glycine + [Cys]-S-bimane

Names: cysteinylglycine-S-conjugate dipeptidase
EC numbers: 3.4.13.23 (cysteinylglycine-S-conjugate dipeptidase)
Source identifiers: MetaCyc RXN-19581, ModelSEED rxn41606
MetaNetX MNXR184141
